Text mining of the figure suggests these Homo sapiens genes: IL2, JAK3, PTEN, FOXP3, MTOR, PIM2
Text mining of the figure suggests these Mus musculus genes: Il2, Jak3, Pten, Foxp3, Mtor

Caption: Activation signals for effector and regulatory T-cell division and proliferation. (A) Signals required for activation of antigen-specific T cells. Interaction of the T-cell receptor (TCR) with antigen presented in the context of MHC molecules sends the first signal for T-cell activation. MHCI/peptide complexes were recognized by the CD8 TCR and MHCII/peptide complexes by CD4 TCR. Costimulation provides the second signal to promote T-cell activation and IL2 production. IL2 in turn binds to IL2-receptor (IL2R) and induces T-cell proliferation. (B) Differential activation pathways used for proliferation of effector (Teff) and regulatory T (Treg) cells. For Teff cells, IL2R stimulation promotes preferentially the activation of the P13K/Akt/mTOR pathway, which is sensitive to the effects of rapamycin. In contrast, for Treg cells, IL2R stimulation induces preferentially the activation of the JAK/STAT signaling pathway due to high expression of PTEN, which blocks the P13K/Akt/mTOR pathway. The JAK/STAT/PIM-2 pathway is insensitive to rapamycin. Thus, administration of rapamycin suppresses the proliferation of Teff cells while allowing expansion of Treg cells.
Paper: Tilt balance towards regulation: evolving new strategy for treatment of hemophilia inhibitors. C. H. Miao. J Thromb Haemost. 2011 Aug;9(8):1521-1523. PMC4549066, F1
Pathway figure: Activation signals for effector and regulatory T-cell division and proliferation
